D-Glucosaminylphosphatidylinositol (cpd12500) in ModelSEED biochemistry

formula C17H28NO17PR2, charge 0, mass 550.0; SMILES *C(=O)OC[C@H](COP(=O)([O-])O[C@@H]1[C@H](O)[C@H](O)[C@@H](O)[C@H](O)[C@H]1O[C@H]1O[C@H](CO)[C@@H](O)[C@H](O)[C@H]1[NH3+])OC(*)=O

Synonyms: (1R,2R,3S,4R,5R,6R)-2-[(2-ammonio-2-deoxy-alpha-D-glucopyranosyl)oxy]-3,4,5,6-tetrahydroxycyclohexyl 2,3-bis(alkanoyloxy)propyl phosphate; 6-(alpha-D-Glucosaminyl)-1-phosphatidyl-1D-myo-inositol; 6-(alpha-D-glucosaminyl)-1-phosphatidyl-1D-myo-inositol; 6-(alpha-D-glucosaminyl)-1-phosphatidyl-1D-myo-inositol zwitterions; a 6-(alpha-D-glucosaminyl)-1-phosphatidyl-1D-myo-inositol; an alpha-D-GlcN-(1->6)-(1,2-diacyl-sn-glycero-3-phospho)-1D-myo-inositol

KEGG C04248; MetaCyc CPD-1113; ChEBI 57997; BiGG gpail_hs

Formed in:
- H2O + N-Acetyl-D-glucosaminylphosphatidylinositol <=> Acetate + D-Glucosaminylphosphatidylinositol (rxn06392, EC 3.5.1.89)
- H2O + CPD-452 <=> Acetate + D-Glucosaminylphosphatidylinositol (rxn17777, EC 3.5.1.89)
- H2O + a 6-(N-acetyl-alpha-D-glucosaminyl)-1-phosphatidyl-1D-myo-inositol <=> Acetate + D-Glucosaminylphosphatidylinositol (rxn48701)
Consumed in:
- H2O + D-Glucosaminylphosphatidylinositol <=> 2 H+ + 6-(alpha-D-Glucosaminyl)-1D-myo-inositol + 1,2-diacyl-sn-glycerol 3-phosphate (rxn07269, EC 3.1.4.50)
- D-Glucosaminylphosphatidylinositol <=> 1,2-Diacyl-sn-glycerol + 6-(alpha-D-Glucosaminyl)-1D-myo-inositol 1,2-cyclic phosphate (rxn07451, EC 4.6.1.14)
- H2O + D-Glucosaminylphosphatidylinositol <=> 2 H+ + 1-O-(2-Amino-2-deoxy-alpha-D-glucopyranosyl)-1D-myo-inositol + L-PHOSPHATIDATE (rxn19866, EC 3.1.4.50)
- D-Glucosaminylphosphatidylinositol <=> 6-(alpha-D-Glucosaminyl)-1D-myo-inositol 1,2-cyclic phosphate + 1,2-Diacyl-sn-glycerol (rxn39846)
- H2O + D-Glucosaminylphosphatidylinositol <=> 2 H+ + 6-(alpha-D-Glucosaminyl)-1D-myo-inositol + a 1,2-diacyl-sn-glycero-3-phosphate (rxn48647)
- D-Glucosaminylphosphatidylinositol <=> 6-(alpha-D-Glucosaminyl)-1D-myo-inositol 1,2-cyclic phosphate + a 1,2-diacyl-sn-glycerol (rxn48900)